Organism: Homo sapiens
Location: Nucleus; Nucleus; Cytoplasm; Peripheral membrane protein; Endoplasmic reticulum membrane; Cytoplasmic side; nuclear pore complex
General function: Involved in RNA binding
Specific function: mRNA-binding protein involved in translation elongation. Has an important function at the level of mRNA turnover, probably acting downstream of decapping. Involved in actin dynamics and cell cycle progression, mRNA decay and probably in a pathway involved in stress response and maintenance of cell wall integrity. Functions as a regulator of apoptosis. Mediates effects of polyamines on neuronal process extension and survival. May play an important role in brain development and function, and in skeletal muscle stem cell differentiation
Domains: eIF-5a (PF01287), KOW (PF00467)

Associated metabolites:
Hypusine

Gene Ontology:
Function: nucleic acid binding; binding; translation factor activity, nucleic acid binding; translation elongation factor activity; ribonucleoprotein binding; ribosome binding; rna binding
Process: regulation of translation; posttranscriptional regulation of gene expression; peptidyl-amino acid modification; regulation of translational termination; positive regulation of translational termination; regulation of translational elongation; positive regulation of translational elongation; translational frameshifting; peptidyl-lysine modification to hypusine; peptidyl-lysine modification; protein modification process; macromolecule modification; macromolecule metabolic process; regulation of gene expression; regulation of macromolecule metabolic process; regulation of metabolic process; regulation of biological process; biological regulation; metabolic process

References:
PMID 14702039, PMID 15489334, PMID 19608861, PMID 16916647, PMID 16519677, PMID 11325856, PMID 11161802, PMID 14622290, PMID 16169419

Protein: Eukaryotic translation initiation factor 5A-2 (gene EIF5A2, UniProt Q9GZV4, HMDBP10821, locus 3q26.2); also called Eukaryotic initiation factor 5A isoform 2, eIF-5A-2, eIF-5A2